3-isopropylmalate hydro-lyase
KEGG reaction R04001

Equation:
(2R,3S)-3-Isopropylmalate <=> 2-Isopropylmaleate + H2O

Compounds:
* H2O (C00001, H2O)
* 2-Isopropylmaleate (C02631, C7H10O4)
* (2R,3S)-3-Isopropylmalate (C04411, C7H12O5)

Substrate-product pairs:
* 2-Isopropylmaleate / (2R,3S)-3-Isopropylmalate (RC01046)

Pathways:
* Valine, leucine and isoleucine biosynthesis (map00290)
* Metabolic pathways (map01100)
* Biosynthesis of secondary metabolites (map01110)
* 2-Oxocarboxylic acid metabolism (map01210)

Modules:
* Leucine biosynthesis, 2-oxoisovalerate => 2-oxoisocaproate (M00432)

Enzymes:
* 3-isopropylmalate dehydratase (EC 4.2.1.33)

Orthologs:
* 3-isopropylmalate dehydratase (LEU1, K01702): budding yeast LEU1
* 3-isopropylmalate/(R)-2-methylmalate dehydratase large subunit (leuC, IPMI-L, K01703): Arabidopsis IIL1; E. coli leuC
* 3-isopropylmalate/(R)-2-methylmalate dehydratase small subunit (leuD, IPMI-S, K01704): Arabidopsis AT2G43090; E. coli leuD
* 3-isopropylmalate/methylthioalkylmalate dehydratase small subunit (MAM-IS, IPMI2, K21359): Arabidopsis IPMI2, IPMI1

Cross-references:
* RHEA: 10679
